Target: PCDHB1
Organism: Homo sapiens
Identifier: Q9Y5F3
Protein name: Protocadherin beta-1

Regulation collected from pathway and interaction resources:
PCDHB1 (Protocadherin beta-1) acts on PCDHB1 [CellChatDB; PMID 32694982, 35253643]
MECP2 (Methyl-CpG-binding protein 2) represses transcription of PCDHB1 [Pavlidis2021; PMID 21824415]

Intercellular roles and location: adhesion, cell adhesion, cell surface, cell surface ligand, plasma membrane, plasma membrane transmembrane, receptor, transmembrane, transmembrane predicted